Oprk1 (MGI:MGI:97439)
Organism: Mus musculus
Type: Gene Ontology causal activity model

Annotated activities:
- Oprk1 has G protein-coupled opioid receptor activity [mutant phenotype: PMID 26635353]